Curated chemical-gene interactions, Comparative Toxicogenomics Database
Organism: Danio rerio

Effects on cell and tissue processes:
- the compound inhibits the reaction [O,O-diethyl O-3,5,6-trichloro-2-pyridyl phosphate results in increased head development], in Head (PMID 27655295)

Compound: Physostigmine (MeSH D010830)
